streptogrisin B (EC 3.4.21.81): catalytic mechanism

Serine protease B extracted from Streptomyces griseus shows similar active site architecture to the well characterised family of human serine proteases and displays trypsin like specificity for its peptide substrates. It has proved especially useful in analysing the effect of peptide inhibitors such as turkey ovomucoid inhibitor.
Reference protein: Streptogrisin-B, sprB (P00777) of Streptomyces griseus; Ovomucoid,  (P68390) of Meleagris gallopavo (Wild turkey)
Reaction: water (CHEBI:15377) + dipeptide zwitterion (CHEBI:90799) => 2 L-alpha-amino acid zwitterion (CHEBI:59869)

Mechanism proposal 1 (rating 3 of 3): Ser 255 acts as the nucleophile to attack the peptide after deprotonation by His 147, forming the oxyanion intermediate, stabilised by hydrogen bonding of the oxyanion hole which is formed by Ser 255 and Gly 253. Protonation of the leaving group by His 147 results in the collapse of the tetrahedral intermediate and the resulting acyl enzyme intermediate is hydrolysed by an activated water molecule to give the products. His 147 is enabled to acted as a general acid/base by the lowering of its pKa through hydrogen bonding to Asp 177 and Ser 270.
Step 1. His147 deprotonates Ser255 which activates it to attack the carbon of the peptide bond in a nucleophilic addition and form the oxyanion intermediate.
Step 2. Collapse of the tetrahedral intermediate with protonation of the departing amine leaving group by His147 generates an acyl-enzyme intermediate and releases one product.
Step 3. His147 abstracts a proton from a water which activates it to attack the carbon of the ester bond in a nucleophilic addition.
Step 4. The tetrahedral intermediate collapses which results in the cleavage of the ester bond releasing Ser255 and the other product. The released Ser255 then accepts a proton from His147 which returns the enzyme to its native state.
Chemical components: bimolecular nucleophilic addition, overall product formed, native state of enzyme regenerated, proton transfer, unimolecular elimination by the conjugate base, intermediate collapse, overall reactant used, intermediate formation, rate-determining step
References: Crystal structure studies and inhibition kinetics of tripeptide chloromethyl ketone inhibitors with Streptomyces griseus protease B (PMID:6777499); 1.2A-resolution crystal structures reveal the second tetrahedral intermediates of streptogrisin B (SGPB). (PMID:18157955)

Catalytic residues:
- Ser255 (Ser195 in PDB 1ds2 chain E, CATH 2.40.10.10), main-N: electrostatic stabiliser
- Ser270 (Ser214 in PDB 1ds2 chain E, CATH 2.40.10.10), main-C: electrostatic stabiliser
- Gly253 (Gly193 in PDB 1ds2 chain E, CATH 2.40.10.10), main-N: electrostatic stabiliser
- Ser255 (Ser195 in PDB 1ds2 chain E, CATH 2.40.10.10): nucleofuge, nucleophile, proton acceptor, proton donor
- Asp177 (Asp102 in PDB 1ds2 chain E, CATH 2.40.10.10): electrostatic stabiliser
- His147 (His57 in PDB 1ds2 chain E, CATH 2.40.10.10): proton acceptor, proton donor
